Regulon: IcaR regulon
Species: Staphylococcus capitis SK14
Database: RegPrecise 3
Biological process: Intercellular adhesion
Regulator family: TetR
Regulator locus tag: STACA0001_0089
Regulog: IcaR - Staphylococcaceae
Regulator type: Transcription factor
Regulation mode: repressor
Size: 5 genes in 2 operons
Method: comparative genomics reconstruction; positions are relative to the first gene's start codon

Regulated operons:
Operon icaR
  Site: ACCTACCTTTCGTTAGTTAGGT at -159 (score 7.2)
  icaR (STACA0001_0089): icaADBC operon transcriptional regulator
Operon icaA-icaD-icaB-icaC
  Site: ACCTAACTAACGAAAGGTAGGT at -29 (score 7.2)
  icaA (STACA0001_0088): polysaccharide intercellular adhesin biosynthesis N-glycosyltransferase (EC 2.4.-.-)
  icaD (STACA0001_0087): polysaccharide intercellular adhesin biosynthesis protein
  icaB (STACA0001_0086): polysaccharide intercellular adhesin biosynthesis deacetylase (EC 3.-.-.-)
  icaC (STACA0001_0085): polysaccharide intercellular adhesin biosynthesis protein
